EC 1.1.1.411: L-threonate 2-dehydrogenase (BRENDA)
Reaction: L-threonate + NAD+ = 2-dehydro-L-erythronate + NADH + H+
Class: Oxidoreductases > Acting on the CH-OH group of donors > With NAD+ or NADP+ as acceptor
Synonyms: L-threonate dehydrogenase, L-threonic acid dehydrogenase, ltnD, ThrDH
MetaCyc pathways: L-threonate degradation

Protein:
- Arad_3557 (B9J8U1), Arad_9439 (B9JKN9); Agrobacterium tumefaciens, Agrobacterium tumefaciens ATCC BAA-868 [Zhang 2020]
- Csal_3178 (Q1QSN6); Chromohalobacter salexigens, Chromohalobacter salexigens ATCC BAA-138 [Zhang 2020]
- ltnD (Q0KBC7); Cupriavidus necator, Cupriavidus necator DSM 428, Cupriavidus necator ATCC 17699 [Zhang 2016, Zhang 2020]
- ltnD (Q6CZ26); Pectobacterium atrosepticum, Pectobacterium atrosepticum ATCC BAA-672 [Zhang 2016]

Natural substrates and products:
- L-threonate + NAD+ -> 3-dehydro-L-erythronate + NADH + H+; Cupriavidus necator, Cupriavidus necator ATCC 17699 [Zhang 2020]

Substrates and products:
- D-gluconate + NAD+ -> ?; Agrobacterium tumefaciens, Agrobacterium tumefaciens ATCC BAA-868 [Zhang 2020]
- D-xylonate + NAD+ -> ? + NADH + H+; Agrobacterium tumefaciens, Agrobacterium tumefaciens ATCC BAA-868 [Zhang 2020]
- L-idonate + NAD+ -> L-sorbosonic acid + NADH + H+; Agrobacterium tumefaciens, Agrobacterium tumefaciens ATCC BAA-868 [Zhang 2020]
- L-threonate + NAD+ -> 2-dehydro-L-erythronate + NADH + H+; Cupriavidus necator, Pectobacterium atrosepticum, Pectobacterium atrosepticum ATCC BAA-672, Cupriavidus necator DSM 428, Agrobacterium tumefaciens, Agrobacterium tumefaciens ATCC BAA-868, Cupriavidus necator ATCC 17699 [Zhang 2016, Zhang 2020]
- L-threonate + NAD+ -> 2-dehydro-L-erythronate + NADH + H+ (specifically oxidizes L-threonic acid); Chromohalobacter salexigens, Chromohalobacter salexigens ATCC BAA-138 [Zhang 2020]
- L-threonate + NADP+ -> 2-dehydro-L-erythronate + NADPH + H+; Cupriavidus necator, Pectobacterium atrosepticum, Pectobacterium atrosepticum ATCC BAA-672, Cupriavidus necator DSM 428 [Zhang 2016]

Cofactors:
- NAD+; Chromohalobacter salexigens, Agrobacterium tumefaciens [Zhang 2020]
- NAD+ (NAD+ is preferred over NADP+); Cupriavidus necator, Pectobacterium atrosepticum [Zhang 2016]
- NAD+ (the enzyme is composed of two NAD-binding domains); Cupriavidus necator [Zhang 2020]
- NADP+ (NAD+ is preferred over NADP+); Cupriavidus necator, Pectobacterium atrosepticum [Zhang 2016]

KM:
- 0.13 mM for L-threonate (cosubstrate NAD+, pH 8.0, 25°C); Pectobacterium atrosepticum [Zhang 2016]
- 0.3 mM for L-threonate (cosubstrate NADP+, pH 8.0, 25°C); Cupriavidus necator [Zhang 2016]
- 0.35 mM for L-threonate (cosubstrate NAD+, pH 8.0, 25°C); Cupriavidus necator [Zhang 2016]
- 0.62 mM for D-gluconate (pH 8.0, 25°C); Agrobacterium tumefaciens [Zhang 2020]
- 0.97 mM for L-threonate (cosubstrate NADP+, pH 8.0, 25°C); Pectobacterium atrosepticum [Zhang 2016]
- 1 mM for L-threonate (pH 8.0, 25°C); Agrobacterium tumefaciens [Zhang 2020]
- 1.19 mM for L-threonate (pH 8.0, 25°C); Agrobacterium tumefaciens [Zhang 2020]
- 1.98 mM for L-Idonate (pH 8.0, 25°C); Agrobacterium tumefaciens [Zhang 2020]
- 3.6 mM for L-Idonate (pH 8.0, 25°C); Agrobacterium tumefaciens [Zhang 2020]
- 4.45 mM for D-xylonate (pH 8.0, 25°C); Agrobacterium tumefaciens [Zhang 2020]

kcat:
- 15.2 s-1 for D-xylonate (pH 8.0, 25°C); Agrobacterium tumefaciens [Zhang 2020]
- 16.4 s-1 for L-Idonate (pH 8.0, 25°C); Agrobacterium tumefaciens [Zhang 2020]
- 2.2 s-1 for L-threonate (cosubstrate NADP+, pH 8.0, 25°C); Cupriavidus necator [Zhang 2016]
- 20 s-1 for L-threonate (pH 8.0, 25°C); Agrobacterium tumefaciens [Zhang 2020]
- 21.1 s-1 for L-Idonate (pH 8.0, 25°C); Agrobacterium tumefaciens [Zhang 2020]
- 22.4 s-1 for D-gluconate (pH 8.0, 25°C); Agrobacterium tumefaciens [Zhang 2020]
- 29 s-1 for L-threonate (cosubstrate NAD+, pH 8.0, 25°C); Cupriavidus necator [Zhang 2016]
- 4.2 s-1 for L-threonate (pH 8.0, 25°C); Agrobacterium tumefaciens [Zhang 2020]
- 4.7 s-1 for L-threonate (cosubstrate NADP+, pH 8.0, 25°C); Pectobacterium atrosepticum [Zhang 2016]
- 54 s-1 for L-threonate (cosubstrate NAD+, pH 8.0, 25°C); Pectobacterium atrosepticum [Zhang 2016]

kcat/KM:
- 16.8 mM-1 s-1 for L-threonate (pH 8.0, 25°C); Agrobacterium tumefaciens [Zhang 2020]
- 3.4 mM-1 s-1 for D-xylonate (pH 8.0, 25°C); Agrobacterium tumefaciens [Zhang 2020]
- 36 mM-1 s-1 for D-gluconate (pH 8.0, 25°C); Agrobacterium tumefaciens [Zhang 2020]
- 4.1 mM-1 s-1 for L-threonate (pH 8.0, 25°C); Agrobacterium tumefaciens [Zhang 2020]
- 4.8 mM-1 s-1 for L-threonate (cosubstrate NADP+, pH 8.0, 25°C); Pectobacterium atrosepticum [Zhang 2016]
- 410 mM-1 s-1 for L-threonate (cosubstrate NAD+, pH 8.0, 25°C); Pectobacterium atrosepticum [Zhang 2016]
- 5.8 mM-1 s-1 for L-Idonate (pH 8.0, 25°C); Agrobacterium tumefaciens [Zhang 2020]
- 7.5 mM-1 s-1 for L-threonate (cosubstrate NADP+, pH 8.0, 25°C); Cupriavidus necator [Zhang 2016]
- 8.3 mM-1 s-1 for L-Idonate (pH 8.0, 25°C); Agrobacterium tumefaciens [Zhang 2020]
- 85 mM-1 s-1 for L-threonate (cosubstrate NAD+, pH 8.0, 25°C); Cupriavidus necator [Zhang 2016]

Names used:
- L-threonate dehydrogenase; Cupriavidus necator, Pectobacterium atrosepticum [Zhang 2016]
- L-threonic acid dehydrogenase; Cupriavidus necator, Chromohalobacter salexigens, Agrobacterium tumefaciens [Zhang 2020]
- ltnD; Cupriavidus necator, Pectobacterium atrosepticum [Zhang 2016]
- ThrDH; Cupriavidus necator, Chromohalobacter salexigens, Agrobacterium tumefaciens [Zhang 2020]

References:
[Zhang 2016] Zhang, X.; Carter, M.; Vetting, M.; Francisco, B.; Zhao, S.; Al-Obaidi, N.; Solbiati, J.; Thiaville, J.; Crecy-Lagard, V.; Jacobson, M.; Almo, S.; Gerlt, J. Assignment of function to a domain of unknown function: DUF1537 is a new kinase family in catabolic pathways for acid sugars (2016), Proc. Natl. Acad. Sci. USA, 113, E4161-E4169.
[Zhang 2020] Zhang, C.F.; Liu, Y.P.; Wu, X.X.; Zhang, X.S.; Huang, H. Substrate diversity of L-threonic acid dehydrogenase homologs (2020), Biochemistry (Moscow), 85, 463-471 .